# yybP-ykoY regulon

Organism: Desulfovibrio piger ATCC 29098
Source: RegPrecise 3
Regulator type: RNA regulatory element
Size: 1 genes in 1 operons
Method: comparative genomics reconstruction; positions are relative to the first gene's start codon

Regulated operons:
Operon COG0530
  Element: TCCGCACCTAAGGGG... at -173 (score 58)
  COG0530 (DESPIG_02522): Sodium/calcium exchanger family protein, COG0530

Regulator family: RF00080
Regulog: yybP-ykoY - Desulfovibrionales
